Pathway figure: Proposed biosynthetic pathway of didemnins and domain organization of the biosynthetic did gene cluster in T
Paper: Bacterial biosynthesis and maturation of the didemnin anticancer agents. Ying Xu, et al. J Am Chem Soc. ;134(20):8625-8632. PMC3401512, F4

Caption: Proposed biosynthetic pathway of didemnins and domain organization of the biosynthetic did gene cluster in T. mobilis KA081020-065. Domain notation: C, condensation; A, adenylation (substrate included); E, epimerase; KR, ketoreductase; KS, b-ketoacyl synthase; MT, methyltransferase; T, thiolation; TE, thioesterase.
